Pathway figure: NTRK Gene Fusions in Solid Tumors and TRK Inhibitors: A Systematic Review of Case Reports and Case Series
Paper: NTRK Gene Fusions in Solid Tumors and TRK Inhibitors: A Systematic Review of Case Reports and Case Series. Giovanni Maria Iannantuono, et al. J Pers Med. 2022 Nov;12(11):1819. PMC9695027, F3
Automatic matches of the figure's words to Homo sapiens gene names (unchecked): GRB2, GAB1, PDK1, MTOR

Caption: TRK receptors’ intracellular signaling pathway. The interaction between the receptor and the ligand activates crosstalk between multiple intracellular molecular cascades. Abbreviations: protein kinase B (AKT); Diacylglycerol (DAG); Extracellular signal-regulated kinase (ERk-1); GRB2-Associated Binding Protein-1 (GAB-1); Growth Factor Receptor-Bound Protein-2 (GRB-2); Inositol trisphosphate (IP-3); Mitogen-activated protein kinase (MEK); Mammalian Target of Rapamycin (m-TOR); Nuclear Factor Kinase-β (NF-Kβ); 3-Phosphoinositide-Dependent Protein Kinase-1 (PDK-1); Protein Kinase C (PKC); Phospholipase C-γ (PLC-γ); Rapidly Accelerated Fibrosarcoma (RAF); Rat Sarcoma virus (RAS); Son of Sevenless (SOS). Created with BioRender.com.
